Sonidegib (USAN/INN)
KEGG drug D10119
Also called: Erismodegib

Properties:
* Formula: C26H26F3N3O3
* Exact mass: 485.1926
* Mol weight: 485.50

Efficacy:
* Antineoplastic, Smoothened receptor antagonist

Targets:
* SMO

Pathways of the targets:
* Hedgehog signaling pathway (hsa04340)
* Pathways in cancer (hsa05200)
* Basal cell carcinoma (hsa05217)

Metabolism:
* Enzyme: CYP3A

Class:
* Antineoplastic
* DG01566  Hedgehog signaling inhibitor
* Metabolizing enzyme substrate
* DG01633  CYP3A/CYP3A4 substrate

Classification:
* Anatomical Therapeutic Chemical (ATC) classification > L ANTINEOPLASTIC AND IMMUNOMODULATING AGENTS > L01 ANTINEOPLASTIC AGENTS > L01X OTHER ANTINEOPLASTIC AGENTS > L01XJ Hedgehog pathway inhibitors > L01XJ02 Sonidegib
* Drug groups > Antineoplastic > DG01566  Hedgehog signaling inhibitor > DG01854  Sonidegib
* Drug groups > Metabolizing enzyme substrate > DG01633  CYP3A/CYP3A4 substrate > DG01854  Sonidegib
* Target-based classification of drugs > G Protein-coupled receptors > Frizzled / Smoothened family > Smoothened > SMO
* Drug metabolizing enzymes and transporters [br08309.html] > Drug metabolizing enzymes

Comment:
* ATC code: L01XJ02
* Chemical structure group: DG01854
* Product (DG01854): D10729<US>

Cross-references:
* CAS: 956697-53-3
* PubChem: 135626837
* LigandBox: D10119
